Organism: Arabidopsis thaliana
Source: UbiBrowser, known E3 ligase substrates

Substrates (1):
- CUL1 (cullin 1): PMID 29643073

E3 family: Other
E3 ubiquitin ligase: EBF1 (EIN3-binding F box protein 1)
